Topp200 - Model of b-Cell Mass, Insulin, and Glucose Kinetics:Pathways to Diabetes (BioModels MODEL2001080002)

A Model of β -Cell Mass, Insulin, and Glucose Kinetics: Pathways to Diabetes
BRIANTOPP, KEITHPROMISLOW, GERDADEVRIES, ROBERT MMIURA, DIANE TFINEGOOD

Diabetes is  a  disease of  the glucose  regulatory system that  is associated with  increasedmorbidity and early mortality. The primary variables of this system areb-cell mass, plasmainsulin concentrations, and plasma glucose concentrations. Existing mathematical models ofglucose regulation incorporate only glucose and/or insulin dynamics. Here we develop a novelmodel ofb-cell mass, insulin, and glucose dynamics, which consists of a system of threenonlinear ordinary di!erential equations, where glucose and insulin dynamics are fast relativetob-cell mass dynamics. For normal parameter values, the model has two stable"xed points(representing physiological and pathological steady states), separated on a slow manifold bya saddle point. Mild hyperglycemia leads to the growth of theb-cell mass (negative feedback)while extreme hyperglycemia leads to the reduction of theb-cell mass (positive feedback). Themodel predicts that there are three pathways in prolonged hyperglycemia: (1) the physiological"xed point can be shifted to a hyperglycemic level (regulated hyperglycemia), (2) the physio-logical and saddle points can be eliminated (bifurcation), and (3) progressive defects in glucoseand/or insulin dynamics can drive glucose levels up at a rate faster than the adaptation of theb-cell mass which can drive glucose levels down (dynamical hyperglycemi
Publication: A model of beta-cell mass, insulin, and glucose kinetics: pathways to diabetes. | Topp B, Promislow K, deVries G, Miura RM, Finegood DT | Journal of theoretical biology , 10/ 2000 , Volume 206 , pages: 605-619 , PubMed ID: 11013117 | Diabetes Research Laboratory, Simon Fraser University, Burnaby, BC, Canada V5A IS6. | Diabetes is a disease of the glucose regulatory system that is associated with increased morbidity and early mortality. The primary variables of this system are beta-cell mass, plasma insulin concentrations, and plasma glucose concentrations. Existing mathematical models of glucose regulation incorporate only glucose and/or insulin dynamics. Here we develop a novel model of beta -cell mass, insulin, and glucose dynamics, which consists of a system of three nonlinear ordinary differential equations, where glucose and insulin dynamics are fast relative to beta-cell mass dynamics. For normal parameter values, the model has two stable fixed points (representing physiological and pathological steady states), separated on a slow manifold by a saddle point. Mild hyperglycemia leads to the growth of the beta -cell mass (negative feedback) while extreme hyperglycemia leads to the reduction of the beta-cell mass (positive feedback). The model predicts that there are three pathways in prolonged hyperglycemia: (1) the physiological fixed point can be shifted to a hyperglycemic level (regulated hyperglycemia), (2) the physiological and saddle points can be eliminated (bifurcation), and (3) progressive defects in glucose and/or insulin dynamics can drive glucose levels up at a rate faster than the adaptation of the beta -cell mass which can drive glucose levels down (dynamical hyperglycemia).

Format: SBML (L2V4)